MNXR104901: Aminopyrimidine aminohydrolase

Reaction: 4-amino-5-hydroxymethyl-2-methylpyrimidine + H(+) + 5-(2-hydroxyethyl)-4-methylthiazole = thiamine + H2O
Mass and charge balanced.
Compounds:
- 4-amino-5-hydroxymethyl-2-methylpyrimidine (MNXM1104899; chebi:16892), C6H9N3O, charge 0, SMILES CC1=NC(N)=C(CO)C=N1
- H(+) (MNXM1; mnx:PROTON), H, charge 1, SMILES [H+]
- 5-(2-hydroxyethyl)-4-methylthiazole (MNXM962; chebi:17957), C6H9NOS, charge 0, SMILES CC1=C(CCO)SC=N1
- thiamine (MNXM730135; chebi:18385), C12H17N4OS, charge 1, SMILES CC1=NC=C(C[N+]2=CSC(CCO)=C2C)C(N)=N1
- H2O (WATER; mnx:WATER), H2O, charge 0, SMILES [H]O[H]
EC numbers: 3.5.99.2 (aminopyrimidine aminohydrolase)

The same reaction in each source database:
- BiGG AMPAH (Aminopyrimidine aminohydrolase): 4-Amino-5-hydroxymethyl-2-methylpyrimidine + 4-Methyl-5-(2-hydroxyethyl)-thiazole = H2O H2O + Thiamin
- BiGG TMN (Thiaminase): 4-Amino-5-hydroxymethyl-2-methylpyrimidine + 4-Methyl-5-(2-hydroxyethyl)-thiazole + H+ = H2O H2O + Thiamin
- KEGG R02133 (thiamin hydrolase): Thiamine + H2O <=> 4-Amino-5-hydroxymethyl-2-methylpyrimidine + 5-(2-Hydroxyethyl)-4-methylthiazole + H+
- MetaCyc THIAMINASE-RXN: H2O + thiamine => H+ + 5-(2-hydroxyethyl)-4-methylthiazole + 4-amino-2-methyl-5-pyrimidinemethanol
- Rhea 17509: thiamine + H2O = 5-(2-hydroxyethyl)-4-methylthiazole + 4-amino-5-hydroxymethyl-2-methylpyrimidine + H(+)
- ModelSEED rxn01537 (Thiamin hydrolase; 4-amino-5-aminomethyl-2-methylpyrimidine aminohydrolase; R02133; aminopyrimidine aminohydrolase; tenA (gene name); thiaminase; thiaminase II): H2O + Thiamin = Toxopyrimidine + 4-Methyl-5--2-hydroxyethyl-thiazole
- ModelSEED rxn32104 (Thiamin hydrolase; 4-amino-5-aminomethyl-2-methylpyrimidine aminohydrolase; aminopyrimidine aminohydrolase; rxn697_p; tenA (gene name); thiaminase; thiaminase II): H2O + Thiamin = Toxopyrimidine + 4-Methyl-5--2-hydroxyethyl-thiazole
- VMH TMN: Water + Thiamin => h + 4-Amino-5-hydroxymethyl-2-methylpyrimidine + 4-Methyl-5-(2-hydroxyethyl)-thiazole
